Organism: Homo sapiens
Source: UniProt keyword, keyword

Members (5):
1. A2M, A2ML1, CD109, OVOS1, PZP

Category: Bait region